APC;SLC;SLC4
Organism: Homo sapiens
Source: Almen2009, classes

Members (8):
1. SLC4A10, SLC4A2, SLC4A3, SLC4A4, SLC4A5, SLC4A7, SLC4A8, SLC4A9